# ModE2 regulon

Organism: Desulfovibrio vulgaris str. Miyazaki F
Source: RegPrecise 3
Regulator type: Transcription factor
Regulation mode: repressor
Size: 10 genes in 6 operons
Method: comparative genomics reconstruction; positions are relative to the first gene's start codon

Regulated operons:
- DvMF_2533-DvMF_2534. Site: ATTCTGTCAGGATAGGCATATA at -179 (score 4.7). Genes: DvMF_2533: formate dehydrogenase alpha subunit; DvMF_2534: formate dehydrogenase, beta subunit.
- DvMF_0321. Site: ATTATGCTTTTTCAGACATATG at -331 (score 5.2). Genes: DvMF_0321: Alcohol dehydrogenase (EC 1.1.1.1); Acetaldehyde dehydrogenase (EC 1.2.1.10).
- DvMF_1956. Sites: AATGTGTCACCATTGACATAGT at -310 (score 4.7); CCTATGTCATGCAAGGCATAAA at -258 (score 4.6). Genes: DvMF_1956: putative tungsten-containing aldehyde ferredoxin oxidoreductase.
- phsA-DvMF_0319. Site: CATATGTCTGAAAAAGCATAAT at -216 (score 5.1). Genes: phsA (DvMF_0320): molybdopterin oxidoreductase; DvMF_0319: 4Fe-4S ferredoxin iron-sulfur binding domain protein.
- DvMF_0650. Site: ATTATGTCATTATGAGCAGGTA at -143 (score 4.3). Genes: DvMF_0650: Transcriptional regulator, ModE family.
- DvMF_2780-DvMF_2781-DvMF_2782. Site: GTTCTGTTTTTTTCAACATGTT at -227 (score 4.5). Genes: DvMF_2780: ABC-type tungstate transport system, periplasmic binding protein; DvMF_2781: ABC-type tungstate transport system, permease protein; DvMF_2782: ABC-type tungstate transport system, ATP-binding protein.

Biological process: Molybdopterin biosynthesis; Molybdenum homeostasis
Effector: Molybdenum
Regulator family: ModE
Regulator locus tag: DvMF_0650
Regulog: ModE2 - Desulfovibrionales
